Reaction: 2 NADH (MNXM10) + Phosphatidylethanolamine (18:0/18:3(5Z,9Z,12Z)) (MNXM145916) + O2 (MNXM735438) = Phosphatidylethanolamine (18:0/18:4(5Z,9Z,12Z,15Z)) (MNXM146214) + 2 NAD(+) (MNXM8) + 2 H2O (WATER)
Not balanced or not checked.

The same reaction in each source database:
- BiGG: 2 H2O H2O + 2 Nicotinamide adenine dinucleotide + Phosphatidylethanolamine (18:0/18:4(5Z,9Z,12Z,15Z)) = 2 Nicotinamide adenine dinucleotide - reduced + O2 O2 + Phosphatidylethanolamine (18:0/18:3(5Z,9Z,12Z))
- ModelSEED: 2 NADH + O2 + 2 H+ + phosphatidylethanolamine (18:0/18:3(5Z,9Z,12Z)) = 2 H2O + 2 NAD + phosphatidylethanolamine (18:0/18:4(5Z,9Z,12Z,15Z))

Names: Linoleate desaturase (18:0/18:4(5Z,9Z,12Z,15Z)); linoleate desaturase (18:0/18:4(5Z,9Z,12Z,15Z)); R_PEDS1801845Z9Z12Z15Z

Source identifiers: BiGG PEDS1801845Z9Z12Z15Z, ModelSEED rxn35015
MetaNetX MNXR102471
